Pathway figure: miRNA-gene network contains six miRNAs and their target genes, which are involved in the insulin signaling pathway
Paper: Maternal chromium restriction induces insulin resistance in adult mice offspring through miRNA. Qian Zhang, et al. Int J Mol Med. 2018 Mar;41(3):1547-1559. PMC5819906, Figure 7
Text mining of the figure suggests these Homo sapiens genes: PIK3R1, AKT3, GSK3B, PDPK1, HK2, MAPK10, PIK3CA, PIK3R3, GRB2, PHKA1, INPP5D, KRAS, PPARGC1A, CBLB, SLC2A4, BRAF

Caption: miRNA-gene network contains six miRNAs and their target genes, which are involved in the insulin signaling pathway. Yellow triangular nodes represent miRNA, blue rectangular nodes represent mRNA. Edges describe the inhibitory effect of miRNA on mRNA. miR/miRNA, microRNA.
